MNXR138802: R total flux

Reaction: R group 2 Coenzyme A homo sapiens = Rtotalcoa c
Not balanced or not checked.
Compounds:
- R group 2 Coenzyme A homo sapiens (MNXM2278; biggM:R2coa_hs), C22H31N7O17P3S*, charge -4, SMILES [*]C(=O)SCCNC(=O)CCNC(=O)[C@H](O)C(C)(C)COP(=O)([O-])OP(=O)([O-])OC[C@H]1O[C@@H](N2C=NC3=C2N=CN=C3N)[C@H](O)[C@@H]1OP(=O)([O-])[O-]
- Rtotalcoa c (MNXM4801; biggM:Rtotalcoa), C22H31N7O17P3S*, charge -4, SMILES [*]C(=O)SCCNC(=O)CCNC(=O)[C@H](O)C(C)(C)COP(=O)([O-])OP(=O)([O-])OC[C@H]1O[C@@H](N2C=NC3=C2N=CN=C3N)[C@H](O)[C@@H]1OP(=O)([O-])[O-]

The same reaction in each source database:
- BiGG RTOT2 (R total flux): Rtotalcoa c = R group 2 Coenzyme A homo sapiens
